Therapeutic targets for treating fibrotic kidney diseases
Therapeutic targets for treating fibrotic kidney diseases. So-Young Lee, et al. Transl Res. ;165(4):512-530. PMC4326607, F1

Initiation of the TGF-β signaling cascade occurs upon ligand binding to TβRII and subsequent TβRI-TβRII hetero-tetrameric complex formation. The canonical Smad pathway involves activation of Smad2/3 through recruitment and phosphorylation by activated TβRI, and requires kinase activity of TβRI. TGF-β1 also activates various non-Smad pathways, including TAK1 and subsequently activates several downstream signaling cascades, including MKK4/7–JNK, MKK3/6–p38 MAPK, and nuclear factor-kappa B (NF-κB)-inducing kinase-IκB kinase. TGF-β1, transforming growth factor-β1; TβRI, TGF-β type I receptor; TβRII, TGF-β type 2 receptor; TAK1, TGF-β-activated kinase 1; TAB1, TAK1-binding protein 1; MKK, mitogen-activated protein kinase kinase; JNK, c-Jun N-terminal kinase.
